glycerol degradation I in Escherichia coli DH1
Subsystem of iECDH1ME8569_1439, a genome-scale metabolic model of Escherichia coli DH1. It holds 1 reaction.
The model file names no subsystems; reactions are grouped by the subsystem or pathway that their identifiers have in BiGG, VMH, KEGG or MetaCyc, so a group may be only a fragment of its pathway.

Boundary reactions, extracellular space, leaves the system: Glycerol.